Pathway: benzoate degradation via hydroxylation
Organism: Aspergillus niger

Class: Aromatic compound metabolism

Member: 2,3-dihydroxybenzoate decarboxylase, UniProt P80346, EC 4.1.1.46
  2,3-dihydroxybenzoate + H(+) = catechol + CO2 [RHEA:21492]
